Myo-inositol degradation into acetyl-CoA in Listeria monocytogenes serotype 4b (strain CLIP80459)

Class: Polyol metabolism

Sub-pathway: acetyl-CoA from myo-inositol
Step 4 of 7: 5-deoxy-glucuronate isomerase, gene iolB (Lm4b_00402), UniProt C1KZA0, EC 5.3.1.30
  5-deoxy-D-glucuronate = 5-dehydro-2-deoxy-D-gluconate [RHEA:25840]
  Evidence for the pathway: by sequence model
Step 5 of 7: 5-dehydro-2-deoxygluconokinase, gene iolC (Lm4b_00403), UniProt C1KZA1, EC 2.7.1.92
  5-dehydro-2-deoxy-D-gluconate + ATP = 6-phospho-5-dehydro-2-deoxy-D-gluconate + ADP + H(+) [RHEA:13497]
  Function: Catalyzes the phosphorylation of 5-dehydro-2-deoxy-D-gluconate (2-deoxy-5-keto-D-gluconate or DKG) to 6-phospho-5-dehydro-2-deoxy-D-gluconate (DKGP).
  Evidence for the pathway: by sequence model
Step 7 of 7: Malonate-semialdehyde dehydrogenase, gene iolA (Lm4b_00401), UniProt C1KZ99, EC 1.2.1.27
  3-oxopropanoate + NAD(+) + CoA + H2O => hydrogencarbonate + acetyl-CoA + NADH + H(+) [RHEA:76615]
  2-methyl-3-oxopropanoate + NAD(+) + CoA + H2O => propanoyl-CoA + hydrogencarbonate + NADH + H(+) [RHEA:20804]
  Function: Catalyzes the oxidation of malonate semialdehyde (MSA) and methylmalonate semialdehyde (MMSA) into acetyl-CoA and propanoyl-CoA, respectively. Is involved in a myo-inositol catabolic pathway. Bicarbonate, and not CO2, is the end-product of the enzymatic reaction.
  Evidence for the pathway: by sequence model
